MtaR regulon
Streptococcus mitis B6, RegPrecise 3

Biological process: Methionine metabolism
Effector: Homocysteine
Regulator family: LysR
Regulator locus tag: smi_1461
Regulog: MtaR - Streptococcaceae
Regulator type: Transcription factor
Regulation mode: repressor
Size: 14 genes in 6 operons
Method: comparative genomics reconstruction; positions are relative to the first gene's start codon

Regulated operons:
Operon metQ-hmrB-metN-metP
  Site: TATAGCTTTAAACTATA at -99 (score 6.2)
  metQ (smi_1944): Methionine ABC transporter, substrate-binding protein
  hmrB (smi_1943): N-acyl-L-amino acid amidohydrolase (EC 3.5.1.14)
  metN (smi_1942): Methionine ABC transporter, ATP-binding protein
  metP (smi_1941): Methionine ABC transporter, permease protein
Operon metB-csd
  Site: TATAGTTTGAAACTATA at -93 (score 6.2)
  metB (smi_1508): Cystathionine gamma-synthase (EC 2.5.1.48)
  csd (smi_1507): Cysteine desulfurase (EC 2.8.1.7)
Operon COG1912-mtsA-mtsB-mtsC
  Site: TATAAGGTAAAACTATA at -91 (score 4.6)
  COG1912 (smi_1812): Conserved hypothetical protein
  mtsA (smi_1811): Substrate-specific component MtsA of methionine-regulated ECF transporter
  mtsB (smi_1810): Duplicated ATPase component MtsB of energizing module of methionine-regulated ECF transporter
  mtsC (smi_1809): Transmembrane component MtsC of energizing module of methionine-regulated ECF transporter
Operon folD
  Site: TATAGTTTGAAACTATA at -35 (score 6.2)
  folD (smi_0869): Methylenetetrahydrofolate dehydrogenase (NADP+) (EC 1.5.1.5) / Methenyltetrahydrofolate cyclohydrolase (EC 3.5.4.9)
Operon fhs
  Site: TATAGTTTCAAACTATA at -157 (score 6.4)
  fhs (smi_1192): Formate--tetrahydrofolate ligase (EC 6.3.4.3)
Operon metE-metF
  Site: TATAGTTTCAAACTATA at -99 (score 6.4)
  metE (smi_1600): 5-methyltetrahydropteroyltriglutamate--homocysteine methyltransferase (EC 2.1.1.14)
  metF (smi_1599): 5,10-methylenetetrahydrofolate reductase (EC 1.5.1.20)
